# Dehydrogenation; Redox reaction; Reduction: reactions of human microbiome metabolites

Source: MiMeDB, the Microbial Metabolites Database

## Reactions (main precursor => main product)
Hydrogen Ion => NAD; enzyme: NAD(P)H dehydrogenase (quinone); found in 276 microbes; source RHEA
Hydrogen Ion => NADP(+); enzyme: NAD(P)H dehydrogenase (quinone); found in 256 microbes, among them Archaeoglobus fulgidus, Methanosarcina acetivorans, Methanosarcina barkeri, Methanosarcina mazei, Burkholderia cenocepacia, Syntrophobacter fumaroxidans, Escherichia coli, Paracoccus denitrificans, Yersinia enterocolitica, Azoarcus sp. BH72, Marinobacter nauticus, Halorhodospira halophila, Burkholderia vietnamiensis, Yersinia pestis, Enterobacter sp. 638, Bradyrhizobium sp. ORS278, Bradyrhizobium sp. BTAi1, Acidiphilium cryptum, Geobacter uraniireducens, Sphingomonas wittichii, Brucella ovis, Marinomonas sp. MWYL1, Ochrobactrum anthropi, pseudotuberculosis, Parvibaculum lavamentivorans, Xanthobacter autotrophicus, Cronobacter sakazakii, Citrobacter koseri, Serratia proteamaculans, Azorhizobium caulinodans, Burkholderia multivorans, Gluconacetobacter diazotrophicus, Brucella canis, Salmonella enterica, Methylobacterium extorquens, Brucella suis, Caulobacter sp. K31, Methylobacterium sp. 4-46, Methylobacterium radiotolerans, Burkholderia ambifaria, Methylobacterium populi, Beijerinckia indica, Burkholderia phymatum, Brucella abortus, Burkholderia phytofirmans, Shigella boydii, tasmaniensis, Geobacter lovleyi, Rhodopseudomonas palustris, Acidithiobacillus ferrooxidans, Klebsiella pneumoniae, Rhodospirillum centenum, Oligotropha carboxidovorans, Methylobacterium chloromethanicum, Escherichia fergusonii, Methylocella silvestris, Caulobacter crescentus, Agrobacterium tumefaciens, Geobacter sp. FRC-32, Acidovorax ebreus, Brucella melitensis, Azotobacter vinelandii, Rhizobium sp. NGR234, Tolumonas auensis, Desulfovibrio magneticus, Pectobacterium carotovorum; source RHEA